Xla.prmt1 involved in metamorphosis in Xenopus
GO-CAM causal activity model. Organism: Xenopus laevis.

Activities:
1. transcription coactivator activity, enabled by prmt1.L [in vitro methylation assay: PMID 19047371]
   part of: metamorphosis [PMID 19047371]
2. activity of prmt1.L [histochemistry: PMID 31734465]
   is causally upstream of or within cell population proliferation [histochemistry: PMID 31734465]

Gene products: prmt1.L